Paper: PMC2923678
Pathway figure: To initiate the study of the silicon-assisted, cross-coupling macrocyclization, an efficient and versatile synthetic sequence was needed to generate the cycloalkenylsiloxanes 7a-7e ( and ) and 10 () in high yield
